Target: glucosylceramidase beta
Class: enzyme
Family: Glycosidases
Genes: human GBA1; mouse Gba1; rat Gba1

Ligands:
- Approved drug: ambroxol (binding; human; PMID 19578116)
- NCGC607 (binding; human; PMID 27413154)